# O1a-O2a:*-S4a:R-R
KEGG reaction class RC00341 (atom-type changes at the reaction centre, the different atoms and the matched atoms)

Substrate-product pairs
  Alcohol / Alkyl sulfate

Reactions
  Alcohol + 3'-Phosphoadenylyl sulfate <=> Alkyl sulfate + Adenosine 3',5'-bisphosphate (R00629)
  Alkyl sulfate + H2O <=> Alcohol + Sulfate (R12797)

Orthologs
  alcohol sulfotransferase [EC:2.8.2.2] (K01015)
